MNXR167822: reaction in the MetaNetX namespace

Reaction: (9Z)-octadecenoate (MNXM1364393) + 2-(9Z-octadecenoyl)-sn-glycero-3-phospho-L-serine (MNXM145724) + H(+) (MNXM1) = 1,2-di-(9Z)-octadecenoyl-sn-glycero-3-phospho-L-serine (MNXM32173) + H2O (WATER)
Mass and charge balanced.
Compounds:
- (9Z)-octadecenoate (MNXM1364393; chebi:30823), C18H33O2, charge -1, SMILES CCCCCCCC/C=C\CCCCCCCC(=O)[O-]
- 2-(9Z-octadecenoyl)-sn-glycero-3-phospho-L-serine (MNXM145724; chebi:77342), C24H45NO9P, charge -1, SMILES CCCCCCCC/C=C\CCCCCCCC(=O)O[C@H](CO)COP(=O)([O-])OC[C@H]([NH3+])C(=O)[O-]
- H(+) (MNXM1; mnx:PROTON), H, charge 1, SMILES [H+]
- 1,2-di-(9Z)-octadecenoyl-sn-glycero-3-phospho-L-serine (MNXM32173; chebi:74905), C42H77NO10P, charge -1, SMILES CCCCCCCC/C=C\CCCCCCCC(=O)OC[C@H](COP(=O)([O-])OC[C@H]([NH3+])C(=O)[O-])OC(=O)CCCCCCC/C=C\CCCCCCCC
- H2O (WATER; mnx:WATER), H2O, charge 0, SMILES [H]O[H]

The same reaction in each source database:
- Rhea 40491: 1,2-di-(9Z)-octadecenoyl-sn-glycero-3-phospho-L-serine + H2O = 2-(9Z-octadecenoyl)-sn-glycero-3-phospho-L-serine + (9Z)-octadecenoate + H(+)
